Protein lipoylation via endogenous pathway in Pelodictyon phaeoclathratiforme (strain DSM 5477 / BU-1)

Class: Protein modification

Sub-pathway: protein N(6)-(lipoyl)lysine from octanoyl-[acyl-carrier-protein]
Step 2 of 2: Lipoyl synthase, gene lipA (Ppha_1316), UniProt B4SHB4, EC 2.8.1.8
  [[Fe-S] cluster scaffold protein carrying a second [4Fe-4S](2+) cluster] + N(6)-octanoyl-L-lysyl-[protein] + 2 oxidized [2Fe-2S]-[ferredoxin] + 2 S-adenosyl-L-methionine + 4 H(+) = [[Fe-S] cluster scaffold protein] + N(6)-[(R)-dihydrolipoyl]-L-lysyl-[protein] + 4 Fe(3+) + 2 hydrogen sulfide + 2 5'-deoxyadenosine + 2 L-methionine + 2 reduced [2Fe-2S]-[ferredoxin] [RHEA:16585]
  Cofactors: [4Fe-4S] cluster
  Location: Cytoplasm
  Function: Catalyzes the radical-mediated insertion of two sulfur atoms into the C-6 and C-8 positions of the octanoyl moiety bound to the lipoyl domains of lipoate-dependent enzymes, thereby converting the octanoylated domains into lipoylated derivatives.
  Evidence for the pathway: by sequence model
